Automatic matches of the figure's words to Homo sapiens gene names (unchecked): RHEB, EIF4E, RPS6, EIF4B, EEF2, SIRT1, TFAM
Automatic matches of the figure's words to Mus musculus gene names (unchecked): Rheb, st, Eif4e, Rps6, Eif4b, Eef2, Sirt1, Nfe2l1, Nfe2l2, Tfam

Caption: Molecular mechanism of HIIT on treating and preventing sarcopenia. (A) Promotion of muscle protein synthesis. HIIT and enough nutrient supplementation upregulate PI3K/Akt pathway. Akt inhibits tuberous sclerosis complex (TSC) through phosphorylation. TSC facilitates the conversion of RHEB-GTP to RHEB-GDP, thereby inhibiting the function of RHEB-GTP to activate mTORC1. Thus, mTORC1 pathway is relieved from the inhibition of TSC. And with the existence of amino acids, Rag guanine triphosphatases (Rag GTPases) promote the translocation of mTORC1 to lysosome where RHEB-GTP activates mTORC1. Thus, muscle protein synthesis is triggered. (B) Inhibition of muscle protein breakdown. Akt-mediated phosphorylation inhibits FOXO and the expression of the atrophy-related ubiquitin ligases Atrogin 1 and MURF1, and thus suppresses muscle protein breakdown caused by Proteasomal proteolysis. (C) Enhancement of mitochondrial biogenesis. Concentration of Calcium ion and expression of AMPK in muscle cells are unregulated by HIIT. Calcium ion and Akt promote PGC-1α pathway through CREB, and AMPK activates PGC-1α through direct phosphorylation and SIRT1-dependent deacetylation. PGC-1α enhances the expression of NRF1 and NRF2, which stimulate mitochondrial biogenesis and increase of mitochondrial respiratory capacity. (D) Promotion of the GLUT4 expression. AMPK, Ca2+ and p38 MAPK can induce the expression of GLUT4 gene.
Paper: High Intensity Interval Training: A Potential Method for Treating Sarcopenia. Qian-Qi Liu, et al. Clin Interv Aging. 2022;17:857-872. PMC9152764, F1
Pathway figure: High Intensity Interval Training: A Potential Method for Treating Sarcopenia
